Target: CLDN9
Organism: Homo sapiens
Identifier: O95484
Protein name: Claudin-9

Regulation collected from pathway and interaction resources:
1. CD81 (CD81 antigen) acts on CLDN9 [Cellinker; PMID 20375010]
2. CLDN19 (Claudin-19) acts on CLDN9 [CellCall, Cellinker, Wang; PMID 28605828]

Intercellular roles and location: adhesion, cell adhesion, cell surface, intracellular, plasma membrane, receptor, tight junction, transmembrane